MNXR163909: heme oxygenase (mycobilin-producing)

Reaction: mycobilin b (MNXM1363676) + Fe(2+) (MNXM1370983) + 3 Acceptor (MNXM8975) + 3 H2O (WATER) = heme b (MNXM249) + 3 a reduced two electron carrier (MNXM36) + 3 O2 (MNXM735438)
Not balanced or not checked.
Compounds:
- mycobilin b (MNXM1363676; metacycM:CPD-19715), C34H32N4O7, charge -2, SMILES C=CC1=C(C=O)NC(C(=O)C2=NC(/C=C3/N=C(/C=C4/NC(=O)C(C)=C4C=C)C(C)=C3CCC(=O)[O-])C(CCC(=O)[O-])=C2C)=C1C
- Fe(2+) (MNXM1370983; chebi:29033), Fe, charge 2, SMILES [Fe+2]
- Acceptor (MNXM8975; keggC:C00028)
- H2O (WATER; mnx:WATER), H2O, charge 0, SMILES [H]O[H]
- heme b (MNXM249; chebi:60344), C34H30FeN4O4, charge -2, SMILES C=CC1=C(C)C2=CC3=C(C=C)C(C)=C4C=C5C(C)=C(CCC(=O)[O-])C6=[N+]5[Fe-2]5(N7C(=CC1=[N+]25)C(C)=C(CCC(=O)[O-])C7=C6)N43
- a reduced two electron carrier (MNXM36; metacycM:Donor-H2), H4*, charge 0, SMILES [H][*]([H])([H])[H]
- O2 (MNXM735438; chebi:15379), O2, charge 0, SMILES O=O
EC numbers: 1.14.99.57 (heme oxygenase (mycobilin-producing))

The same reaction in each source database:
- MetaCyc RXN-18347: protoheme + 3 a reduced two electron carrier + 3 dioxygen + 2 H+ => mycobilin b + Fe2+ + 3 an oxidized electron carrier + 3 H2O
